E2F1 regulon
Arabidopsis thaliana, ATRM (Arabidopsis Transcriptional Regulatory Map)

Regulator gene: AT5G22220, E2F transcription factor 1

Activated targets (3):
- ETG1 (AT2G40550), E2F target protein 1 (ETG1): PMID 18528439
- CDKB1;1 (AT3G54180), cyclin-dependent kinase B1;1: PMID 16055635
- ATXR6 (AT5G24330), TRITHORAX-RELATED PROTEIN 6: PMID 16771839
